ModelSEED biochemistry: EC 2.1.1 (part 3 of 8)

920 reactions.

unnamed reaction (rxn45507): Trimethylsulfonium + THF-GLU-N <=> H+ + Methyl sulfide. EC 2.1.1.19; MetaCyc 2.1.1.19-RXN; not balanced as written (MI:C:-20/H:-23/N:-7/O:-5/R:-1|CI:1)
Methylamine:L-glutamate N-methyltransferase (rxn01160): L-Glutamate + Methanamine <=> NH3 + N-Methyl-L-glutamate. EC 2.1.1.21; KEGG R01586; MetaCyc 2.1.1.21-RXN; Rhea 15837, 15838, 15839, 15840; also called L-glutamate:methylamine 1,3-dicarboxypropyltransferase (N-methyl-L-glutamate-forming); N-methylglutamate synthase; methylamine-glutamate N-methyltransferase; methylamine-glutamate methyltransferase
N-methyl-L-glutamate synthase (rxn23236): H2O + N5-Methyl-L-glutamine <=> NH3 + N-Methyl-L-glutamate. EC 2.1.1.21; MetaCyc RXN-12902, RXN-12903
S-Adenosyl-L-methionine:carnosine N-methyltransferase (rxn01546): S-Adenosyl-L-methionine + Carnosine <=> S-Adenosyl-homocysteine + H+ + Anserine. EC 2.1.1.22; KEGG R02144; MetaCyc CARNOSINE-N-METHYLTRANSFERASE-RXN; Rhea 14205, 14206, 14207, 14208; also called carnosine N-methyltransferase
S-Adenosyl-L-methionine:phenol O-methyltransferase (rxn00922): S-Adenosyl-L-methionine + Phenol <=> S-Adenosyl-homocysteine + H+ + Anisole. EC 2.1.1.25; KEGG R01239; MetaCyc PHENOL-O-METHYLTRANSFERASE-RXN; Rhea 14809, 14810, 14811, 14812; also called PMT; phenol O-methyltransferase
S-Adenosyl-L-methionine:catechol O-methyltransferase (rxn02367): S-Adenosyl-L-methionine + Homoprotocatechuate <=> S-Adenosyl-homocysteine + H+ + Homovanillate. EC 2.1.1.25, 2.1.1.6; KEGG R03304; MetaCyc RXN6666-6; also called S-adenosyl-L-methionine:homoprotocatechuate O-methyltransferase
S-Adenosyl-L-methionine:2-iodophenol O-methyltransferase (rxn02660): S-Adenosyl-L-methionine + 2-Iodophenol <=> S-Adenosyl-homocysteine + H+ + 2-Iodophenol methyl ether. EC 2.1.1.26; KEGG R03746; MetaCyc IODOPHENOL-O-METHYLTRANSFERASE-RXN; Rhea 14313, 14314, 14315, 14316; also called iodophenol O-methyltransferase
S-Adenosyl-L-methionine:tyramine N-methyltransferase (rxn01717): S-Adenosyl-L-methionine + Tyramine <=> S-Adenosyl-homocysteine + H+ + N-Methyltyramine. EC 2.1.1.27; KEGG R02384; MetaCyc TYRAMINE-N-METHYLTRANSFERASE-RXN; Rhea 14865, 14866, 14867, 14868; also called DIB O-methyltransferase (3,5-diiodo-4-hydroxy-benzoic acid); S-adenosyl-methionine:tyramine N-methyltransferase; tyramine N-methyltransferase; tyramine methylpherase
S-Adenosyl-L-methionine:phenylethanolamine N-methyltransferase (rxn01837): S-Adenosyl-L-methionine + Arterenol <=> S-Adenosyl-homocysteine + H+ + L-Adrenaline. EC 2.1.1.28; KEGG R02533; MetaCyc RXN66-241; Rhea 25269, 25270, 25271, 25272
S-Adenosyl-L-methionine:phenylethanolamine N-methyltransferase (rxn02833): S-Adenosyl-L-methionine + Phenylethanolamine <=> S-Adenosyl-homocysteine + H+ + N-Methylphenylethanolamine. EC 2.1.1.28; KEGG R04033; MetaCyc 2.1.1.28-RXN; Rhea 12176, 12177, 12178, 12179; also called noradrenalin N-methyltransferase; noradrenaline N-methyltransferase; norepinephrine N-methyltransferase; norepinephrine methyltransferase
unnamed reaction (rxn44998): S-Adenosyl-L-methionine + Phenylethanolamine => S-Adenosyl-homocysteine + H+. EC 2.1.1.28; MetaCyc 2.1.1.28-RXN; not balanced as written (MI:C:-9/H:-14/N:-1/O:-1|CI:-1)
S-Adenosyl-L-methionine:tRNA (cytosine-5-)-methyltransferase (rxn05862): S-Adenosyl-L-methionine + tRNA <=> S-Adenosyl-homocysteine + tRNA containing 5-methylcytosine. EC 2.1.1.29; not balanced as written (MI:C:-6/H:-13/N:3/O:-5/R:-1|CI:-1)
tRNA (cytosine-5-)-methyltransferase (rxn29930): S-Adenosyl-L-methionine + tRNA-Holder <=> S-Adenosyl-homocysteine + tRNA containing 5-methylcytosine. EC 2.1.1.29; also called S-adenosyl-L-methionine:tRNA (cytosine-5-)-methyltransferase; transfer RNA cytosine 5-methyltransferase; transfer ribonucleate cytosine 5-methyltransferase; not balanced as written (MI:C:-6/H:-11/N:3/O:-8/P:-1/R:-3)
S-Adenosyl-L-methionine:tRNA (guanine-N1-)-methyltransferase (rxn05864): S-Adenosyl-L-methionine + tRNA <=> S-Adenosyl-homocysteine + tRNA containing N1-methylguanine. EC 2.1.1.31; not balanced as written (MI:C:-5/H:-13/N:5/O:-5/R:-1|CI:-1)
S-adenosyl-L-methionine:tRNA (guanine-N1-)-methyltransferase (rxn29931): S-Adenosyl-L-methionine + tRNA-Holder <=> S-Adenosyl-homocysteine + tRNA containing N1-methylguanine. EC 2.1.1.31; also called S-adenosyl-L-methionine:tRNA (guanine-1-N-)-methyltransferase; tRNA (guanine-N1-)-methyltransferase; tRNA guanine 1-methyltransferase; transfer ribonucleate guanine 1-methyltransferase; not balanced as written (MI:C:-5/H:-11/N:5/O:-8/P:-1/R:-3)
S-Adenosyl-L-methionine:tRNA (guanine-N2-)-methyltransferase (rxn05865): S-Adenosyl-L-methionine + tRNA <=> S-Adenosyl-homocysteine + tRNA containing N2-methylguanine. EC 2.1.1.32; not balanced as written (MI:C:5/H:2/N:5/O:4/P:1/R:-1|CI:-3)
tRNA (guanine-N2-)-methyltransferase (rxn29926): S-Adenosyl-L-methionine + Some-tRNA <=> S-Adenosyl-homocysteine + tRNA containing N2-methylguanine. EC 2.1.1.32; also called N2,N2-dimethylguanine tRNA methyltransferase; not balanced as written (CPDFORMERROR)
transfer ribonucleate guanine N2-methyltransferase (rxn29932): S-Adenosyl-L-methionine + tRNA-Holder <=> S-Adenosyl-homocysteine + tRNA containing N2-methylguanine. EC 2.1.1.32; also called S-adenosyl-L-methionine:tRNA (guanine-2-N-)-methyltransferase; S-adenosyl-L-methionine:tRNA (guanine-N2-)-methyltransferase; guanine-N2-methylase; tRNA (guanine-N2-)-methyltransferase; not balanced as written (MI:C:5/H:4/N:5/O:1/R:-3|CI:-2)
transfer ribonucleate guanine N2-methyltransferase (rxn38814): S-Adenosyl-L-methionine + tRNA-Holder <=> S-Adenosyl-homocysteine + tRNA containing N2-methylguanine. EC 2.1.1.32; also called S-adenosyl-L-methionine:tRNA (guanine-2-N-)-methyltransferase; S-adenosyl-L-methionine:tRNA (guanine-N2-)-methyltransferase; guanine-N2-methylase; tRNA (guanine-N2-)-methyltransferase; not balanced as written (MI:C:5/H:4/N:5/O:1/R:-3|CI:-2); obsolete duplicate of rxn29932
S-Adenosyl-L-methionine:tRNA (guanine-N7-)-methyltransferase (rxn05867): S-Adenosyl-L-methionine + tRNA <=> S-Adenosyl-homocysteine + tRNA containing N7-methylguanine. EC 2.1.1.33; not balanced as written (MI:C:5/H:3/N:5/O:4/P:1/R:-1|CI:-2)
S-Adenosyl-L-methionine:tRNA guanine N7-methyltransferase (rxn11550): S-Adenosyl-L-methionine + tRNA guanine <=> S-Adenosyl-homocysteine + tRNA containing N7-methylguanine. EC 2.1.1.33; KEGG R00600; also called S-Adenosyl-L-methionine:tRNA (guanine-N7-)-methyltransferase
tRNA (guanine46-N7)-methyltransferase (rxn27389): S-Adenosyl-L-methionine + Guanine46-in-tRNA <=> S-Adenosyl-homocysteine + tRNA-Containing-N7-Methylguanine-46. EC 2.1.1.33; MetaCyc TRNA-GUANINE-N7--METHYLTRANSFERASE-RXN; also called 7-methylguanine transfer ribonucleate methylase; N7-methylguanine methylase; S-adenosyl-L-methionine:tRNA (guanine-7-N-)-methyltransferase; S-adenosyl-L-methionine:tRNA (guanine-N7)-methyltransferase
tRNA (guanine-N7-)-methyltransferase (rxn38815): S-Adenosyl-L-methionine + tRNA-Holder <=> S-Adenosyl-homocysteine + tRNAs-with-N7-methyl-guanine. EC 2.1.1.33; also called S-adenosyl-L-methionine:tRNA (guanine-N7-)-methyltransferase; not balanced as written (CPDFORMERROR)
S-Adenosyl-L-methionine:tRNA (guanosine-2'-O-)-methyltransferase (rxn06279): S-Adenosyl-L-methionine + tRNA <=> S-Adenosyl-homocysteine + tRNA containing 2'-O-methylguanosine. EC 2.1.1.34; not balanced as written (MI:C:-5/H:-13/N:5/O:-5/R:-1|CI:-1)
S-Adenosyl-L-methionine:tRNA (guanosine-2'-O-)-methyltransferase (rxn11564): S-Adenosyl-L-methionine + tRNA guanine <=> S-Adenosyl-homocysteine + H+ + tRNA containing 2'-O-methylguanosine. EC 2.1.1.34; KEGG R02917; not balanced as written (MI:C:-10/H:-15/O:-9/P:-1|CI:2)
tRNA (Gm18) methyltransferase (rxn17420): S-Adenosyl-L-methionine + tRNA-guanosine18 <=> S-Adenosyl-homocysteine + H+ + 2-O-Methylguanosine18. EC 2.1.1.34; MetaCyc 2.1.1.34-RXN; also called S-adenosyl-L-methionine:tRNA (guanosine18-2'-O)-methyltransferase; SpoU; TrmH; tRNA (Gm18) 2'-O-methyltransferase
S-Adenosyl-L-methionine:tRNA (uracil-5-)-methyltransferase (rxn05861): S-Adenosyl-L-methionine + tRNA <=> S-Adenosyl-homocysteine + tRNA containing thymine. EC 2.1.1.35; not balanced as written (MI:C:4/H:2/N:2/O:5/P:1/R:-1|CI:-2)
S-Adenosyl-L-methionine:tRNA (uracil-5-)-methyltransferase (rxn11547): S-Adenosyl-L-methionine + tRNA uridine <=> S-Adenosyl-homocysteine + tRNA containing thymine. EC 2.1.1.35
S-Adenosyl-L-methionine:tRNA uracil 5-methyltransferase (rxn11951): S-Adenosyl-L-methionine + tRNA UpsiC <=> S-Adenosyl-homocysteine + H+ + tRNA TpsiC. EC 2.1.1.35; KEGG R00594; also called S-Adenosyl-L-methionine:tRNA (uracil-5-)-methyltransferase
transfer RNA uracil54 methylase (rxn27392): S-Adenosyl-L-methionine + tRNA-with-uridine-54 <=> S-Adenosyl-homocysteine + H+ + tRNA-containing-5Me-uridine54. EC 2.1.1.35; MetaCyc TRNA-URACIL-5--METHYLTRANSFERASE-RXN; also called 5-methyluridine54 tRNA methyltransferase; RUMT; S-adenosyl-L-methionine:tRNA (uracil54-C5)-methyltransferase; Trm2
unnamed reaction (rxn41518): S-Adenosyl-L-methionine + 16S-rRNA-uracil1498 <=> S-Adenosyl-homocysteine + H+ + tRNA-containing-5Me-uridine54. EC 2.1.1.35; MetaCyc TRNA-URACIL-5--METHYLTRANSFERASE-RXN
S-Adenosyl-L-methionine:tRNA (adenine-N1-)-methyltransferase (rxn05863): S-Adenosyl-L-methionine + tRNA <=> S-Adenosyl-homocysteine + tRNA containing N1-methyladenine. EC 2.1.1.36; not balanced as written (MI:C:-5/H:-12/N:5/O:-6/R:-1)
S-adenosyl-L-methionine:tRNA (adenine-N1-)-methyltransferase (rxn29927): S-Adenosyl-L-methionine + tRNA-Holder <=> S-Adenosyl-homocysteine + tRNA containing N1-methyladenine. EC 2.1.1.36; also called 1-methyladenine transfer RNA methyltransferase; S-adenosyl-L-methionine:tRNA (adenine-1-N-)-methyltransferase; adenine-1-methylase; tRNA (adenine-N1-)-methyltransferase; not balanced as written (MI:C:-5/H:-10/N:5/O:-9/P:-1/R:-3|CI:1)
S-Adenosyl-L-methionine:DNA (cytosine-5-)-methyltransferase (rxn05821): S-Adenosyl-L-methionine + DNA <=> S-Adenosyl-homocysteine + DNA 5-methylcytosine. EC 2.1.1.37; KEGG R00380; BiGG DNAMTn2r; not balanced as written (MI:C:4/H:2/N:3/O:4/P:1/R:-1|CI:-3)
S-Adenosyl-L-methionine:DNA (cytosine-5-)-methyltransferase (rxn06799): S-Adenosyl-L-methionine + DNA cytosine <=> S-Adenosyl-homocysteine + H+ + DNA 5-methylcytosine. EC 2.1.1.37; KEGG R04858; also called DNA (cytosine-5-)-methyltransferase
cytosine 5-methyltransferase (rxn09888): S-Adenosyl-L-methionine + Cytosine <=> S-Adenosyl-homocysteine + H+ + 5-Methylcytosine. EC 2.1.1.37
DNA (cytosine-5-)-methyltransferase (rxn19631): S-Adenosyl-L-methionine + DNA-Cytosines <=> S-Adenosyl-homocysteine + H+ + 5-Methylcytosine-DNA. EC 2.1.1.37; MetaCyc DNA-CYTOSINE-5--METHYLTRANSFERASE-RXN; also called DNA 5-cytosine methylase; DNA cytosine c5 methylase; DNA cytosine methylase; DNA methylase
Restriction-modification system (rxn27504): S-Adenosyl-L-methionine + DNA-Cytosines <=> S-Adenosyl-homocysteine + DNA-5-Methyl-Cytosines. EC 2.1.1.37; also called C-5 cytosine-specific DNA methylase; Modification methylase; Site-specific DNA-methyltransferase (cytosine-specific); not balanced as written (CPDFORMERROR)
DNA (cytosine-5-)-methyltransferase (rxn27832): S-Adenosyl-L-methionine + DNA <=> S-Adenosyl-homocysteine + 5-Methylcytosine-DNA. EC 2.1.1.37; not balanced as written (MI:C:-6/H:-13/N:3/O:-3/R:-1|CI:-1)
DNA (cytosine-5-)-methyltransferase (rxn35283): S-Adenosyl-L-methionine + DNA cytosine <=> S-Adenosyl-homocysteine + H+ + DNA 5-methylcytosine. EC 2.1.1.37; KEGG R04858; also called S-Adenosyl-L-methionine:DNA (cytosine-5-)-methyltransferase; obsolete duplicate of rxn06799
restriction-modification system (rxn38088): S-Adenosyl-L-methionine + DNA-Cytosines <=> S-Adenosyl-homocysteine + H+ + 5-Methylcytosine-DNA. EC 2.1.1.37; MetaCyc DNA-CYTOSINE-5--METHYLTRANSFERASE-RXN; also called DNA (cytosine-5-)-methyltransferase; DNA 5-cytosine methylase; DNA cytosine c5 methylase; DNA cytosine methylase; obsolete duplicate of rxn19631
S-Adenosyl-L-methionine:O-demethylpuromycin O-methyltransferase (rxn02595): S-Adenosyl-L-methionine + O-Demethylpuromycin <=> S-Adenosyl-homocysteine + H+ + Puromycin. EC 2.1.1.38; KEGG R03633; MetaCyc 2.1.1.38-RXN; Rhea 22280, 22281, 22282, 22283; also called O-demethylpuromycin O-methyltransferase; O-demethylpuromycin methyltransferase
R05676 (rxn03946): S-Adenosyl-L-methionine + N-Acetyl-O-demethylpuromycin <=> S-Adenosyl-homocysteine + H+ + N-Acetylpuromycin. EC 2.1.1.38; KEGG R05676; MetaCyc RXN-9452
S-adenosyl-L-methionine:1D-myo-inositol 3-O-methyltransferase (rxn00885): S-Adenosyl-L-methionine + L-Inositol <=> S-Adenosyl-homocysteine + H+ + 3-O-Methyl-myo-inositol. EC 2.1.1.39; KEGG R01189; MetaCyc MYO-INOSITOL-1-O-METHYLTRANSFERASE-RXN; Rhea 18877, 18878, 18879, 18880; also called S-Adenosyl-L-methionine:myo-inositol 3-O-methyltransferase; S-adenosyl-L-methionine:myo-inositol 1-O-methyltransferase; S-adenosylmethionine:myo-inositol 1-methyltransferase; inositol 3-methyltransferase
S-adenosyl-L-methionine:1D-myo-inositol 1-O-methyltransferase (rxn00884): S-Adenosyl-L-methionine + L-Inositol <=> S-Adenosyl-homocysteine + H+ + 1-O-Methyl-myo-inositol. EC 2.1.1.40; KEGG R01188; MetaCyc MYO-INOSITOL-3-O-METHYLTRANSFERASE-RXN; Rhea 17565, 17566, 17567, 17568; also called S-Adenosyl-L-methionine:myo-inositol 1-O-methyltransferase; S-adenosyl-L-methionine:myo-inositol 3-O-methyltransferase; S-adenosylmethionine:myo-inositol 3-methyltransferase; inositol 1-methyltransferase
S-Adenosyl-L-methionine:zymosterol C-methyltransferase (rxn03063): S-Adenosyl-homocysteine + H+ + Fecosterol => S-Adenosyl-L-methionine + Zymosterol. EC 2.1.1.41; KEGG R04427; MetaCyc RXN3O-178; BiGG ERG6, SAM24MT; Rhea 21128, 21129, 21130, 21131; also called 24-sterol C-methyltransferase; S-adenosyl-4-methionine:sterol delta24-methyltransferase; S-adenosyl-L-methionine:delta24(23)-sterol methyltransferase; S-adenosyl-L-methionine:zymosterol 24-C-methyltransferase
R07481 (rxn07312): S-Adenosyl-homocysteine + H+ + 24-Methylenecycloartanol => S-Adenosyl-L-methionine + Cycloartenol. EC 2.1.1.41; KEGG R07481; MetaCyc RXN-4021; Rhea 59012, 59013, 59014, 59015
RXN-4021.r (rxn23886): S-Adenosyl-homocysteine + H+ + 24-Methylenecycloartanol => S-Adenosyl-L-methionine + Cycloartenol. EC 2.1.1.41; KEGG R07481; MetaCyc RXN-4021; Rhea 59012, 59013, 59014, 59015; obsolete duplicate of rxn07312, rxn28277
RXN-4021.m (rxn28277): S-Adenosyl-homocysteine + H+ + 24-Methylenecycloartanol => S-Adenosyl-L-methionine + Cycloartenol. EC 2.1.1.41; KEGG R07481; MetaCyc RXN-4021; Rhea 59012, 59013, 59014, 59015; obsolete duplicate of rxn07312, rxn23886
delta(24)-sterol C-methyltransferase (rxn28840): S-Adenosyl-homocysteine + H+ + Fecosterol => S-Adenosyl-L-methionine + Zymosterol. EC 2.1.1.41; KEGG R04427; MetaCyc RXN3O-178; BiGG ERG6, SAM24MT; Rhea 21128, 21129, 21130, 21131; also called 24-sterol C-methyltransferase; S-Adenosyl-L-methionine:zymosterol C-methyltransferase; S-adenosyl-4-methionine:sterol delta24-methyltransferase; S-adenosyl-L-methionine:delta24(23)-sterol methyltransferase; obsolete duplicate of rxn03063, rxn32025
S-Adenosyl-L-methionine:zymosterol C-methyltransferase (rxn32025): S-Adenosyl-homocysteine + H+ + Fecosterol => S-Adenosyl-L-methionine + Zymosterol. EC 2.1.1.41; KEGG R04427; MetaCyc RXN3O-178; BiGG ERG6, SAM24MT; Rhea 21128, 21129, 21130, 21131; also called 24-sterol C-methyltransferase; S-adenosyl-4-methionine:sterol delta24-methyltransferase; S-adenosyl-L-methionine:delta24(23)-sterol methyltransferase; S-adenosyl-L-methionine:zymosterol 24-C-methyltransferase; obsolete duplicate of rxn03063, rxn28840
S-Adenosyl-L-methionine:5,7,3',4'-tetrahydroxyflavone 3'-O-methyltransferase (rxn02561): S-Adenosyl-L-methionine + Luteolin <=> S-Adenosyl-homocysteine + H+ + Chrysoeriol. EC 2.1.1.42; KEGG R03587; MetaCyc RXN-12616; Rhea 14589, 14590, 14591, 14592; also called 3'-O-methyltransferase; S-Adenosyl-L-methionine:5,7,3',4'-tetrahydroxyflavone; S-adenosylmethionine:flavone/flavonol 3'-O-methyltransferase; luteolin 3'-O-methyltransferase
quercetin 3'-O-methyltransferase (rxn23047): S-Adenosyl-L-methionine + 3prime-Hydroxy-Flavones <=> S-Adenosyl-homocysteine + 3prime-Methoxy-Flavones. EC 2.1.1.42; MetaCyc RXN-12617; also called S-adenosyl-L-methionine:3'-hydroxyflavone 3'-O-methyltransferase; S-adenosylmethionine:flavone/flavonol 3'-O-methyltransferase; flavone 3'-O-methyltransferase; luteolin 3'-O-methyltransferase; not balanced as written (CPDFORMERROR)
R03875 (rxn06515): S-Adenosyl-L-methionine + Protein lysine <=> S-Adenosyl-homocysteine + H+ + Protein N6-methyl-L-lysine. EC 2.1.1.43, 2.1.1.59, 2.1.1.60; KEGG R03875
S-Adenosyl-L-methionine:histone-L-lysine N6-methyltransferase (rxn06537): S-Adenosyl-L-methionine + Histone-L-lysine <=> S-Adenosyl-homocysteine + H+ + Histone N6-methyl-L-lysine. EC 2.1.1.43; KEGG R03938; MetaCyc HISTONE-LYSINE-N-METHYLTRANSFERASE-RXN; also called S-adenosyl-L-methionine:histone-L-lysine 6-N-methyltransferase; histone H1-specific S-adenosylmethionine:protein-lysine N-methyltransferase; histone-lysine N-methyltransferase; protein (lysine) methyltransferase
S-adenosyl-L-methionine:cytochrome-c-L-lysine N6-methyltransferase (rxn06804): S-Adenosyl-L-methionine + Protein N6-methyl-L-lysine <=> S-Adenosyl-homocysteine + H+ + Protein N6,N6-dimethyl-L-lysine. EC 2.1.1.43, 2.1.1.59, 2.1.1.60; KEGG R04866; not balanced as written (MI:C:-1/N:-1/O:-1|CI:1)
S-adenosyl-L-methionine:cytochrome-c-L-lysine N6-methyltransferase (rxn06805): S-Adenosyl-L-methionine + Protein N6,N6-dimethyl-L-lysine <=> S-Adenosyl-homocysteine + H+ + Protein N6,N6,N6-trimethyl-L-lysine. EC 2.1.1.43, 2.1.1.59, 2.1.1.60; KEGG R04867; also called R_S_Adenosyl_L_methionine_cytochrome_c_L_lysine_N6_methyltransferase; not balanced as written (MI:C:1/N:1/O:1|CI:-1)
HISTONE-LYSINE-N-METHYLTRANSFERASE-RXN.n (rxn27929): S-Adenosyl-L-methionine + Histone-L-lysine <=> S-Adenosyl-homocysteine + H+ + Histone N6-methyl-L-lysine. EC 2.1.1.43; KEGG R03938; MetaCyc HISTONE-LYSINE-N-METHYLTRANSFERASE-RXN; also called S-Adenosyl-L-methionine:histone-L-lysine N6-methyltransferase; S-adenosyl-L-methionine:histone-L-lysine 6-N-methyltransferase; S-adenosyl-L-methionine:histone-L-lysine N6-methyltransferase; histone H1-specific S-adenosylmethionine:protein-lysine N-methyltransferase; obsolete duplicate of rxn06537
R_S_Adenosyl_L_methionine_cytochrome_c_L_lysine_N6_methyltransferase (rxn31454): S-Adenosyl-L-methionine + Protein N6,N6-dimethyl-L-lysine <=> S-Adenosyl-homocysteine + H+ + Protein N6,N6,N6-trimethyl-L-lysine. EC 2.1.1.43, 2.1.1.59, 2.1.1.60; KEGG R04867; also called S-adenosyl-L-methionine:cytochrome-c-L-lysine N6-methyltransferase; not balanced as written (MI:C:1/N:1/O:1|CI:-1); obsolete duplicate of rxn06805
unnamed reaction (rxn42504): S-Adenosyl-L-methionine + BCCP-monomers <=> S-Adenosyl-homocysteine + H+ + Histone N6-methyl-L-lysine. EC 2.1.1.43; MetaCyc HISTONE-LYSINE-N-METHYLTRANSFERASE-RXN; not balanced as written (MI:C:1/N:1/O:1|CI:-1)
S-Adenosyl-L-methionine:Nalpha,Nalpha-dimethyl-L-histidine Nalpha-methyltransferase (rxn03065): S-Adenosyl-homocysteine + H+ + Hercynine => S-Adenosyl-L-methionine + Nalpha,Nalpha-Dimethyl-L-histidine. EC 2.1.1.44; KEGG R04436; MetaCyc 2.1.1.44-RXN; Rhea 11104, 11105, 11106, 11107; also called Nalpha-methyltransferase; S-Adenosyl-L-methionine:Nalpha,Nalpha-dimethyl-L-histidine; S-adenosyl-L-methionine:alpha-N,alpha-N-dimethyl-L-histidine alpha-N-methyltransferase; dimethylhistidine N-methyltransferase
S-adenosyl-L-methionine:L-histidine Nalpha-methyltransferase (rxn14097): 3 S-Adenosyl-L-methionine + L-Histidine <=> 3 S-Adenosyl-homocysteine + 3 H+ + Hercynine. EC 2.1.1.44; KEGG R01169; MetaCyc RXN-14431; Rhea 38471, 38472, 38473, 38474
S-adenosyl-L-methionine:L-histidine Nalpha-methyltransferase (rxn40299): S-Adenosyl-L-methionine + L-Histidine <=> S-Adenosyl-homocysteine + H+ + N-Methyl-L-histidine. EC 2.1.1.44; KEGG R10523; MetaCyc RXN-14438; Rhea 38475, 38476, 38477, 38478
5,10-Methylenetetrahydrofolate:dUMP C-methyltransferase (rxn01520): 5-10-Methylenetetrahydrofolate + dUMP => dTMP + Dihydrofolate. EC 2.1.1.45; KEGG R02101; MetaCyc THYMIDYLATESYN-RXN; BiGG CDC21, TMDS; Rhea 12104, 12105, 12106, 12107; also called TMP synthetase; Thymidylate synthase; dTMP synthase; methylenetetrahydrofolate:dUMP C-methyltransferase
TMDSf (rxn11007): 5-10-Methylenetetrahydrofolate + dUMP + FMNH2 => FMN + Tetrahydrofolate + dTMP. EC 2.1.1.45; also called thymidylatesynthase-Flavin-dependent
Thymidylate synthase (rxn29013): 5-10-Methylenetetrahydrofolate + dUMP => dTMP + Dihydrofolate. EC 2.1.1.45; KEGG R02101; MetaCyc THYMIDYLATESYN-RXN; BiGG CDC21, TMDS; Rhea 12104, 12105, 12106, 12107; also called 5,10-Methylenetetrahydrofolate:dUMP C-methyltransferase; 5,10-methylenetetrahydrofolate:dUMP C-methyltransferase; TMP synthetase; dTMP synthase; obsolete duplicate of rxn01520, rxn32556
THYMIDYLATESYN-RXN.m (rxn32556): 5-10-Methylenetetrahydrofolate + dUMP => dTMP + Dihydrofolate. EC 2.1.1.45; KEGG R02101; MetaCyc THYMIDYLATESYN-RXN; BiGG CDC21, TMDS; Rhea 12104, 12105, 12106, 12107; also called 5,10-Methylenetetrahydrofolate:dUMP C-methyltransferase; 5,10-methylenetetrahydrofolate:dUMP C-methyltransferase; TMP synthetase; Thymidylate synthase; obsolete duplicate of rxn01520, rxn29013
Thymidylate Synthase (rxn34042): 5-10-Methylenetetrahydrofolate + Deoxy-UMP <=> Dihydrofolate + Deoxy-TMP. EC 2.1.1.45; not balanced as written (CPDFORMERROR)
unnamed reaction (rxn47426): dUMP + METHYLENE-THF-GLU-N <=> dTMP + DIHYDROFOLATE-GLU-N. EC 2.1.1.45; MetaCyc THYMIDYLATESYN-RXN
S-adenosyl-L-methionine:isoflavone 4'-O-methyltransferase (rxn05075): S-Adenosyl-L-methionine + Isoflavone => S-Adenosyl-homocysteine + 4'-O-Methylisoflavone. EC 2.1.1.46; KEGG R07331; not balanced as written (MI:H:-1/O:1|CI:-1)
isoflavone methyltransferase (rxn19946): S-Adenosyl-L-methionine + 4-Hydroxyisoflavones <=> S-Adenosyl-homocysteine + H+ + 4-Methoxyisoflavones. EC 2.1.1.46; MetaCyc ISOFLAVONE-4-O-METHYLTRANSFERASE-RXN; also called 4'-hydroxyisoflavone methyltransferase; S-adenosyl-L-methionine:4'-hydroxyisoflavone 4'-O-methyltransferase; isoflavone 4'-O-methyltransferase; isoflavone O-methyltransferase
S-Adenosyl-L-methionine:indolepyruvate C-methyltransferase (rxn01448): S-Adenosyl-L-methionine + Indolepyruvate <=> S-Adenosyl-homocysteine + H+ + (S)-beta-Methylindolepyruvate. EC 2.1.1.47; KEGG R01972; MetaCyc INDOLEPYRUVATE-C-METHYLTRANSFERASE-RXN, RXN-17530; Rhea 12112, 12113, 12114, 12115; also called S-adenosyl-L-methionine: (indol-3-yl)pyruvate C-methyltransferase; indolepyruvate 3-methyltransferase; indolepyruvate C-methyltransferase; indolepyruvate methyltransferase
S-Adenosyl-L-methionine:(indol-3-yl)pyruvate C-methyltransferase (rxn01449): S-Adenosyl-L-methionine + Indolepyruvate <=> S-Adenosyl-homocysteine + H+ + 3-Methylindolepyruvate. EC 2.1.1.47; KEGG R01973
rRNA (adenine-N6-)-methyltransferase (rxn28147): S-Adenosyl-L-methionine + General-rRNA-Substrates + rRNAs <=> S-Adenosyl-homocysteine + N6-Methyladenine-containing-rRNAs. EC 2.1.1.48; not balanced as written (CPDFORMERROR)
S-Adenosyl-L-methionine:amine N-methyltransferase (rxn01565): S-Adenosyl-L-methionine + Tryptamine <=> S-Adenosyl-homocysteine + H+ + N-Methyltryptamine. EC 2.1.1.49; KEGG R02174; MetaCyc RXN-19909
S-Adenosyl-L-methionine:amine N-methyltransferase (rxn02083): S-Adenosyl-L-methionine + Serotonin <=> S-Adenosyl-homocysteine + H+ + N-Methylserotonin. EC 2.1.1.49; KEGG R02910
S-Adenosyl-L-methionine:amine N-methyltransferase (rxn06248): S-Adenosyl-L-methionine + Amine <=> S-Adenosyl-homocysteine + Methylated amine. EC 2.1.1.49; KEGG R02808
S-Adenosyl-L-methionine:amine N-methyltransferase (rxn12178): S-Adenosyl-L-methionine + N-Methylserotonin => S-Adenosyl-homocysteine + H+ + Bufotenin. EC 2.1.1.49; KEGG R08537
arylamine N-methyltransferase (rxn19153): S-Adenosyl-L-methionine + All-Amines <=> S-Adenosyl-homocysteine + a methylated tertiary amine. EC 2.1.1.49; MetaCyc AMINE-N-METHYLTRANSFERASE-RXN; also called S-adenosyl-L-methionine:amine N-methyltransferase; amine N-methyltransferase; nicotine N-methyltransferase; tryptamine N-methyltransferase; not balanced as written (MI:R:-1|CI:-1)
RXN-6461.c (rxn24162): S-Adenosyl-L-methionine + beta-Alanine <=> S-Adenosyl-homocysteine + H+ + N-methyl-beta-alanine. EC 2.1.1.49; MetaCyc RXN-6461
RXN66-82.c (rxn26997): S-Adenosyl-L-methionine + Nicotine <=> S-Adenosyl-homocysteine + N-methylnicotinium ion. EC 2.1.1.49; MetaCyc RXN66-82
RXN-6461 (rxn32585): S-Adenosyl-L-methionine + beta-Alanine <=> S-Adenosyl-homocysteine + H+ + N-methyl-beta-alanine. EC 2.1.1.49; MetaCyc RXN-6461; obsolete duplicate of rxn24162, rxn32615, rxn32617, rxn38404
RXN-6461.d (rxn32615): S-Adenosyl-L-methionine + beta-Alanine <=> S-Adenosyl-homocysteine + H+ + N-methyl-beta-alanine. EC 2.1.1.49; MetaCyc RXN-6461; obsolete duplicate of rxn24162, rxn32585, rxn32617, rxn38404
RXN-6461 (rxn32617): S-Adenosyl-L-methionine + beta-Alanine <=> S-Adenosyl-homocysteine + H+ + N-methyl-beta-alanine. EC 2.1.1.49; MetaCyc RXN-6461; obsolete duplicate of rxn24162, rxn32585, rxn32615, rxn38404
AMINE-N-METHYLTRANSFERASE-RXN.d (rxn38040): S-Adenosyl-L-methionine + All-Amines <=> S-Adenosyl-homocysteine + a methylated tertiary amine. EC 2.1.1.49; MetaCyc AMINE-N-METHYLTRANSFERASE-RXN; also called S-adenosyl-L-methionine:amine N-methyltransferase; amine N-methyltransferase; arylamine N-methyltransferase; nicotine N-methyltransferase; not balanced as written (MI:R:-1|CI:-1); obsolete duplicate of rxn19153, rxn38041
AMINE-N-METHYLTRANSFERASE-RXN.n (rxn38041): S-Adenosyl-L-methionine + All-Amines <=> S-Adenosyl-homocysteine + a methylated tertiary amine. EC 2.1.1.49; MetaCyc AMINE-N-METHYLTRANSFERASE-RXN; also called S-adenosyl-L-methionine:amine N-methyltransferase; amine N-methyltransferase; arylamine N-methyltransferase; nicotine N-methyltransferase; not balanced as written (MI:R:-1|CI:-1); obsolete duplicate of rxn19153, rxn38040
RXN-6461.n (rxn38404): S-Adenosyl-L-methionine + beta-Alanine <=> S-Adenosyl-homocysteine + H+ + N-methyl-beta-alanine. EC 2.1.1.49; MetaCyc RXN-6461; obsolete duplicate of rxn24162, rxn32585, rxn32615, rxn32617
RXN66-82.d (rxn38687): S-Adenosyl-L-methionine + Nicotine <=> S-Adenosyl-homocysteine + N-methylnicotinium ion. EC 2.1.1.49; MetaCyc RXN66-82; obsolete duplicate of rxn26997, rxn38688
RXN66-82.n (rxn38688): S-Adenosyl-L-methionine + Nicotine <=> S-Adenosyl-homocysteine + N-methylnicotinium ion. EC 2.1.1.49; MetaCyc RXN66-82; obsolete duplicate of rxn26997, rxn38687
S-Adenosyl-L-methionine:loganate 11-O-methyltransferase (rxn02535): S-Adenosyl-L-methionine + Loganate <=> S-Adenosyl-homocysteine + Loganin. EC 2.1.1.50; KEGG R03554; MetaCyc LOGANATE-O-METHYLTRANSFERASE-RXN; Rhea 12508, 12509, 12510, 12511; also called S-adenosyl-L-methionine:loganic acid methyltransferase; loganate O-methyltransferase; loganate methyltransferase
S-adenosyl-L-methionine:secologanate 11-O-methyltransferase (rxn04067): S-Adenosyl-L-methionine + Secologanate <=> S-Adenosyl-homocysteine + Secologanin. EC 2.1.1.50; KEGG R05834; MetaCyc RXN-4523
S-Adenosyl-L-methionine:putrescine N-methyltransferase (rxn00854): S-Adenosyl-L-methionine + Putrescine <=> S-Adenosyl-homocysteine + H+ + N-Methylputrescine. EC 2.1.1.53; KEGG R01153; MetaCyc PUTRESCINE-N-METHYLTRANSFERASE-RXN; Rhea 15037, 15038, 15039, 15040; also called Putrescine N-methyltransferase; putrescine N-methyltransferase; putrescine methyltransferase
Putrescine N-methyltransferase (rxn28108): S-Adenosyl-L-methionine + Putrescine <=> S-Adenosyl-homocysteine + H+ + N-Methylputrescine. EC 2.1.1.53; KEGG R01153; MetaCyc PUTRESCINE-N-METHYLTRANSFERASE-RXN; Rhea 15037, 15038, 15039, 15040; also called S-Adenosyl-L-methionine:putrescine N-methyltransferase; S-adenosyl-L-methionine:putrescine N-methyltransferase; putrescine methyltransferase; obsolete duplicate of rxn00854
5,10-Methylenetetrahydrofolate:dCMP C-methyltransferase (rxn01224): 5-10-Methylenetetrahydrofolate + dCMP => Dihydrofolate + Deoxy-5-methylcytidylate. EC 2.1.1.54; KEGG R01670; MetaCyc DEOXYCYTIDYLATE-C-METHYLTRANSFERASE-RXN; Rhea 11568, 11569, 11570, 11571; also called dCMP methyltransferase; deoxycytidylate C-methyltransferase; deoxycytidylate methyltransferase
unnamed reaction (rxn47912): dCMP + METHYLENE-THF-GLU-N <=> Deoxy-5-methylcytidylate + DIHYDROFOLATE-GLU-N. EC 2.1.1.54; MetaCyc DEOXYCYTIDYLATE-C-METHYLTRANSFERASE-RXN
S-Adenosyl-L-methionine:tRNA (adenine-N6-)-methyltransferase (rxn05866): S-Adenosyl-L-methionine + tRNA <=> S-Adenosyl-homocysteine + tRNA containing N6-methyladenine. EC 2.1.1.55; not balanced as written (MI:C:5/H:2/N:5/O:3/P:1/R:-1|CI:-3)
S-adenosyl-L-methionine:tRNA adenine N6-methyltransferase (rxn14338): S-Adenosyl-L-methionine + tRNA adenine <=> S-Adenosyl-homocysteine + H+ + tRNA containing N6-methyladenine. EC 2.1.1.55; KEGG R00599; also called S-adenosyl-L-methionine:tRNA (adenine-N6-)-methyltransferase
S-adenosyl-L-methionine:tRNA (adenine-6-N-)-methyltransferase (rxn27387): S-Adenosyl-L-methionine + tRNA-Holder <=> S-Adenosyl-homocysteine + tRNAs-Containing-N6-Methyladenine. EC 2.1.1.55; MetaCyc TRNA-ADENINE-N6--METHYLTRANSFERASE-RXN; also called S-adenosyl-L-methionine:tRNA (adenine-N6-)-methyltransferase; tRNA (adenine-N6-)-methyltransferase; not balanced as written (MI:C:-5/H:-11/N:5/O:-9/P:-1/R:-3)
unnamed reaction (rxn48178): S-Adenosyl-L-methionine + 16S-rRNA-adenine1408 <=> S-Adenosyl-homocysteine + H+ + tRNAs-Containing-N6-Methyladenine. EC 2.1.1.55; MetaCyc TRNA-ADENINE-N6--METHYLTRANSFERASE-RXN
S-Adenosyl-L-methionine:mRNA (guanine-N7-)-methyltransferase (rxn06490): S-Adenosyl-L-methionine + G(5')pppR-RNA <=> S-Adenosyl-homocysteine + m7G(5')pppR-RNA. EC 2.1.1.56; KEGG R03805
S-adenosyl-L-methionine:mRNA (guanine-7-N-)-methyltransferase (rxn20212): S-Adenosyl-L-methionine + G5-pppR-mRNAs <=> S-Adenosyl-homocysteine + m7G5-pppR-mRNAs. EC 2.1.1.56; MetaCyc MRNA-GUANINE-N7--METHYLTRANSFERASE-RXN; also called S-adenosyl-L-methionine:mRNA (guanine-N7-)-methyltransferase; guanine-7-methyltransferase; mRNA (guanine-N7-)-methyltransferase; messenger RNA guanine 7-methyltransferase
unnamed reaction (rxn42370): S-Adenosyl-L-methionine + G5-pppR-mRNAs <=> S-Adenosyl-homocysteine + H+. EC 2.1.1.56; MetaCyc MRNA-GUANINE-N7--METHYLTRANSFERASE-RXN; not balanced as written (MI:C:-16/H:-21/N:-5/O:-20/P:-4/R:-2|CI:4)
S-Adenosyl-L-methionine:mRNA (nucleoside-2'-O-)-methyltransferase (rxn06531): S-Adenosyl-L-methionine + m7G(5')pppR-RNA <=> S-Adenosyl-homocysteine + H+ + m7G(5')pppRm-RNA (mRNA containing a 2'-O-methylpurine cap). EC 2.1.1.57; KEGG R03922
messenger RNA (nucleoside-2'-)-methyltransferase (rxn17421): S-Adenosyl-L-methionine + m7G5-pppR-mRNAs <=> S-Adenosyl-homocysteine + H+ + m7G5-pppRm-mRNAs. EC 2.1.1.57; MetaCyc 2.1.1.57-RXN; also called S-adenosyl-L-methionine:mRNA (nucleoside-2'-O-)-methyltransferase; mRNA (nucleoside-2'-O-)-methyltransferase; messenger ribonucleate nucleoside 2'-methyltransferase
S-Adenosyl-L-methionine:cytochrome-c-L-lysine N6-methyltransferase (rxn06602): S-Adenosyl-L-methionine + Cytochrome c L-lysine <=> S-Adenosyl-homocysteine + H+ + Cytochrome c N6-methyl-L-lysine. EC 2.1.1.59; KEGG R04145
cytochrome c-specific protein-lysine methyltransferase (rxn17422): S-Adenosyl-L-methionine + Cytochrome-c-L-lysine <=> S-Adenosyl-homocysteine + H+ + Cytochrome-c-N6-methyl-lysine. EC 2.1.1.59; MetaCyc 2.1.1.59-RXN; also called S-adenosyl-L-methionine:[cytochrome c]-L-lysine 6-N-methyltransferase; S-adenosyl-L-methionine:[cytochrome c]-L-lysine N6-methyltransferase; [cytochrome c]-lysine N-methyltransferase; cytochrome c (lysine) methyltransferase
S-Adenosyl-L-methionine:calmodulin-L-lysine N6-methyltransferase (rxn06570): S-Adenosyl-L-methionine + Calmodulin L-lysine <=> S-Adenosyl-homocysteine + H+ + Calmodulin N6-methyl-L-lysine. EC 2.1.1.60; KEGG R04062; Rhea 21556, 21557, 21558, 21559
S-adenosyl-L-methionine:calmodulin-L-lysine N6-methyltransferase (rxn17423): S-Adenosyl-L-methionine + CPD-8580 <=> S-Adenosyl-homocysteine + H+ + CPD-8581. EC 2.1.1.60; MetaCyc 2.1.1.60-RXN; also called S-adenosyl-L-methionine:calmodulin-L-lysine 6-N-methyltransferase; S-adenosylmethionine:calmodulin (lysine) N-methyltransferase; calmodulin-lysine N-methyltransferase
S-Adenosyl-L-methionine:tRNA (rxn05868): S-Adenosyl-L-methionine + tRNA <=> S-Adenosyl-homocysteine + tRNA containing 5-methylaminomethyl-2-thiouridylate. EC 2.1.1.61; also called (5-methylaminomethyl-2-thiouridylate)-methyltransferase; not balanced as written (MI:C:5/H:5/N:3/O:4/P:1/R:-1/S:1|CI:-2)